D-glucarate degradation in Cereibacter sphaeroides (strain ATCC 17023 / DSM 158 / JCM 6121 / CCUG 31486 / LMG 2827 / NBRC 12203 / NCIMB 8253 / ATH 2.4.1.) (Rhodobacter sphaeroides)

Class: Carbohydrate acid metabolism

Sub-pathway: 2,5-dioxopentanoate from D-glucarate
Step 2 of 2: Probable 5-dehydro-4-deoxyglucarate dehydratase, gene RHOS4_36970, UniProt Q3IW19, EC 4.2.1.41
  5-dehydro-4-deoxy-D-glucarate + H(+) = 2,5-dioxopentanoate + CO2 + H2O [RHEA:24608]
  Evidence for the pathway: by sequence model
